Organism: Bos taurus
Type: enzyme
General function: Involved in hormone-mediated signaling
Specific function: Involved in the regulation of melanogenesis. The binding of ASP to MC1R precludes alpha-MSH initiated signaling and thus blocks production of cAMP, leading to a down-regulation of eumelanogenesis (brown/black pigment) and thus increasing synthesis of pheomelanin (yellow/red pigment) (By similarity).

## Associated metabolites
Cyclic AMP

Protein: Agouti-signaling protein (gene ASIP, UniProt Q29414, BMDBP01997)